An enzyme

Reaction:
2-alpha-D-glucosyl-D-glucose + phosphate = D-glucose + beta-D-glucose 1-phosphate

Reactions in KEGG:
2-alpha-D-Glucosyl-D-glucose + Orthophosphate <=> D-Glucose + beta-D-Glucose 1-phosphate (R07264)

Substrates:
2-alpha-D-glucosyl-D-glucose; phosphate

Products:
D-glucose; beta-D-glucose 1-phosphate

The enzyme described above: kojibiose phosphorylase
EC 2.4.1.230
Class: Transferases > Glycosyltransferases > Hexosyltransferases
Systematic name: 2-alpha-D-glucosyl-D-glucose:phosphate beta-D-glucosyltransferase

Comment:
The enzyme from Thermoanaerobacter brockii can act with alpha-1,2-oligoglucans, such as selaginose, as substrate, but more slowly. The enzyme is inactive when dissaccharides with linkages other than alpha-1,2 linkages, such as sophorose, trehalose, neotrehalose, nigerose, laminaribiose, maltose, cellobiose, isomaltose, gentiobiose, sucrose and lactose, are used as substrates.

Orthologs:
kojibiose phosphorylase (kojP, K10231): E. coli ycjT

History:
EC 2.4.1.230 created 2003

References:
Chaen H et al. Purification and characterization of a novel phosphorylase, kojibiose phosphorylase, from Thermoanaerobium brockii. J Appl Glycosci 46:423-429 (1999)
Chaen H et al. Enzymatic synthesis of kojioligosaccharides using kojibiose phosphorylase. J Biosci Bioeng 92:177-82 (2001) PMID:16233080
